Pathway figure: Precision medicine for Defence?
Paper: Precision medicine for Defence?. Stuart Jon Armstrong, et al. BMJ Mil Health. 2025 Dec;171(6). PMC12703280, F4
Automatic matches of the figure's words to Homo sapiens gene names (unchecked): SLC22A1, ABCC3, CYP2D6, UGT2B7, UGT2B4, UGT1A1, CYP3A4, UGT1A3, CYP2C8, UGT1A8, UGT2B15, UGT1A9, UGT2B17, UGT1A10, ABCC2, ABCB1

Caption: Codeine metabolism, reproduced from Codeine and Morphine Pathway, Pharmacokinetics (pharmgkb.org). Data Usage Policy (pharmgkb.org). Ovals represent enzyme genes and transporter genes. Stars indicate significant enzymes. Arrows indicate metabolic pathways. T-bars indicate repression of activity
